Propofol
Caenorhabditis elegans, Comparative Toxicogenomics Database, MeSH D015742

Interactions in context:
- Propofol results in decreased activity of [UNC-49 protein alternative form binds to UNC-49 protein alternative form] (PMID 12642390)
- Propofol results in increased activity of [UNC-49 protein alternative form binds to UNC-49 protein alternative form] (PMID 12642390)
